Pathway figure: Molybdenum cofactor (Mo-bis-MGD) biosynthesis and delivery to formate dehydrogenase
Paper: A tungsten-specific maturation pathway governs cofactor assembly of a CO2-reducing formate dehydrogenase in Methylorubrum extorquens. Uyen Thu Phan, et al. J Biol Chem. 2026 Jun;302(6). PMC13197769, F1

Caption: Schematic overview of molybdenum cofactor (Mo-bis-MGD) biosynthesis and delivery to formate dehydrogenase. The biosynthetic pathway initiates from GTP, which is converted to cyclic pyranopterin monophosphate by MoaA and MoaC using S-adenosyl-L-methionine (SAM). The subsequent sulfur insertion and formation of molybdopterin (MPT) require MoaD, MoaE, and the sulfurase MoeB in an ATP- and sulfide-dependent process. MPT is then adenylated by MogA in an ATP-dependent step to yield adenylylated MPT, followed by metal insertion catalyzed by MoeA in the presence of molybdate (MoO42-) and Mg2+, generating Mo-MPT. The final step involves MobA, which attaches two molecules of GMP to form Mo-bis-MGD in a GTP-dependent reaction. The completed cofactor is delivered to the target molybdoenzyme by FdhD. The roles of MoaB and MobB in assisting MogA, MoeA, or MobA steps remain uncertain and indicated by red question marks
